MNXR119085: aurachin-D,NADPH:oxygen oxidoreductase (N-hydroxylating)

Reaction: H(+) + Aurachin D + O2 + NADPH = aurachin C + NADP(+) + H2O
Mass and charge balanced.
Compounds:
- H(+) (MNXM1; mnx:PROTON), H, charge 1, SMILES [H+]
- Aurachin D (MNXM43005; chebi:2921), C25H33NO, charge 0, SMILES CC(C)=CCC/C(C)=C/CC/C(C)=C/CC1=C(C)NC2=C(C=CC=C2)C1=O
- O2 (MNXM735438; chebi:15379), O2, charge 0, SMILES O=O
- NADPH (MNXM738702; chebi:57783), C21H26N7O17P3, charge -4, SMILES NC(=O)C1=CN([C@@H]2O[C@H](COP(=O)([O-])OP(=O)([O-])OC[C@H]3O[C@@H](N4C=NC5=C4N=CN=C5N)[C@H](OP(=O)([O-])[O-])[C@@H]3O)[C@@H](O)[C@H]2O)C=CC1
- aurachin C (MNXM43006; chebi:90888), C25H33NO2, charge 0, SMILES CC(C)=CCC/C(C)=C/CC/C(C)=C/CC1=C(C)N(O)C2=C(C=CC=C2)C1=O
- NADP(+) (MNXM5; chebi:58349), C21H25N7O17P3, charge -3, SMILES NC(=O)C1=CC=C[N+]([C@@H]2O[C@H](COP(=O)([O-])OP(=O)([O-])OC[C@H]3O[C@@H](N4C=NC5=C4N=CN=C5N)[C@H](OP(=O)([O-])[O-])[C@@H]3O)[C@@H](O)[C@H]2O)=C1
- H2O (WATER; mnx:WATER), H2O, charge 0, SMILES [H]O[H]
EC numbers: 1.14.13; 1.14.13.-

The same reaction in each source database:
- KEGG R12051 (aurachin-D,NADPH:oxygen oxidoreductase (N-hydroxylating)): Aurachin D + NADPH + H+ + Oxygen <=> Aurachin C + NADP+ + H2O
- MetaCyc RXN-15026: aurachin D + dioxygen + NADPH + H+ => aurachin C + H2O + NADP+
- ModelSEED rxn40717: NADPH + O2 + H+ + Aurachin D = H2O + NADP + aurachin-C
